One subsystem of iJB785, a genome-scale metabolic model of Synechococcus elongatus PCC 7942: 31 reactions and 29 genes.

reaction | equation | compartment | EC | gene rule | PMID
Transferrin: NAD+ oxidoreductase | 2 Iron (Fe3+) + NADH ⇌ 2 Fe2+ + H+ + NAD+ | cytosol | - | - | -
Ferrochelatase | Fe2+ + Protoporphyrin → 2 H+ + Protoheme | cytosol | 4.99.1.1 | SYNPCC7942_RS00695 | -
Heme oxygenase 1 (ferredoxin utilizing) | 6 Reduced ferredoxin + 8 H+ + 3 O2 + Protoheme → Biliverdin cytosol + Carbon monoxide + 6 Oxidized ferredoxin + Fe2+ + 3 H2O | cytosol | - | SYNPCC7942_RS09425 | -
Phycocyanobilin:ferredoxin oxidoreductase | Biliverdin cytosol + 4 Reduced ferredoxin + 4 H+ → 4 Oxidized ferredoxin + (3Z)-Phycocyanobilin | cytosol | - | SYNPCC7942_RS06275 | -
Heme O synthase | Farnesyl diphosphate + H2O + Protoheme ⇌ Heme O C49H56FeN4O5 + Diphosphate | cytosol | 2.5.1.- | SYNPCC7942_RS13245 | -
Heme A synthase | H2O + Heme O C49H56FeN4O5 + 2 NAD+ ⇌ 2 H+ + Heme A C49H55FeN4O6 + 2 NADH | cytosol | 1.3 | SYNPCC7942_RS13250 | -
Light dependent protochlorophyllide oxidoreductase | H+ + NADPH + Excited protochlorophyllide → Chlorophyllide a + NADP+ | cytosol | - | SYNPCC7942_RS12700 | -
Chlorophyll a synthase | Chlorophyllide a + H+ + Phytyl diphosphate → Chlorophyll a + Diphosphate | cytosol | 2.5.1.62 | SYNPCC7942_RS10565 | -
Chlorophyll Mg dechelatase | Chlorophyll a + 2 H+ → Magnesium + Pheophytin a | cytosol | - | - | -
Mg-protoporphyrin IX magnesium-lyase | ATP + H2O + Magnesium + Protoporphyrin → ADP + 3 H+ + Magnesium protoporphyrin + Phosphate | cytosol | 6.6.1.1 | SYNPCC7942_RS02965 and SYNPCC7942_RS10840 and SYNPCC7942_RS11555 | -
S-adenosyl-L-methionine magnesium-protoporphyrin-IX O-methyltransferase | S-Adenosyl-L-methionine + Magnesium protoporphyrin → S-Adenosyl-L-homocysteine + Magnesium protoporphyrin IX monomethyl ester | cytosol | - | SYNPCC7942_RS02245 | -
Magnesium-protoporphyrin-IX 13-monomethyl ester,NADPH oxygen oxidoreductase (hydroxylating) | H+ + Magnesium protoporphyrin IX monomethyl ester + NADPH + O2 → H2O + 13(1)-Hydroxy-magnesium-protoporphyrin IX 13-monomethyl ester + NADP+ | cytosol | - | SYNPCC7942_RS09670 | -
Magnesium-protoporphyrin-IX 13-monomethyl ester,NADPH oxygen oxidoreductase (hydroxylating) | H+ + 13(1)-Hydroxy-magnesium-protoporphyrin IX 13-monomethyl ester + NADPH + O2 → 2 H2O + NADP+ + 13(1)-Oxo-magnesium-protoporphyrin IX 13-monomethyl ester | cytosol | 1.14.13.81 | SYNPCC7942_RS09670 | -
Magnesium-protoporphyrin-IX 13-monomethyl ester NADPH oxygen oxidoreductase (hydroxylating) | H+ + NADPH + O2 + 13(1)-Oxo-magnesium-protoporphyrin IX 13-monomethyl ester → Divinylprotochlorophyllide a + 2 H2O + NADP+ | cytosol | - | SYNPCC7942_RS09670 | -
Divinyl protochlorophyllide a 8-vinyl-reductase | Divinylprotochlorophyllide a + H+ + NADPH → NADP+ + Protochlorophyllide | cytosol | - | SYNPCC7942_RS06950 | -
Light independent protochlorophyllide oxidoreductase | 2 ATP + 2 Reduced ferredoxin + 2 H2O + Protochlorophyllide → 2 ADP + Chlorophyllide a + 2 Oxidized ferredoxin + 2 Phosphate | cytosol | - | SYNPCC7942_RS07260 and SYNPCC7942_RS07265 and SYNPCC7942_RS09325 | - Closed in the default model.
Protochlorophyllide excitation (430nm photon) | Protochlorophyllide [cytosol] + Photon (420nm-440nm) [extracellular space] → Excited protochlorophyllide [cytosol] | several | - | SYNPCC7942_RS12700 | -
Protochlorophyllide excitation (650nm photon) | Protochlorophyllide [cytosol] + Photon (640nm-660nm) [extracellular space] → Excited protochlorophyllide [cytosol] | several | - | SYNPCC7942_RS12700 | -
Pheophytin pheophorbide hydrolase | H2O + Pheophytin a → H+ + Pheophorbide a + Phytol | cytosol | - | SYNPCC7942_RS12855 | -
Pheophorbide a oxygenase | 2 Reduced ferredoxin + 2 H+ + O2 + Pheophorbide a → 2 Oxidized ferredoxin + Red chlorophyll catabolite | cytosol | - | SYNPCC7942_RS11000 | -
Phytol kinase | ATP + CTP + Phytol → ADP + CDP + H+ + Phytyl diphosphate | cytosol | - | SYNPCC7942_RS05350 | -
Uroporphyrinogen decarboxylase (uroporphyrinogen III) | 4 H+ + Uroporphyrinogen III → 4 CO2 + Coproporphyrinogen III | cytosol | 4.1.1.37 | SYNPCC7942_RS05575 | -
Oxygen Independent coproporphyrinogen-III oxidase | 2 S-Adenosyl-L-methionine + Coproporphyrinogen III → 2 CO2 + 2 5'-Deoxyadenosine + 2 L-Methionine + Protoporphyrinogen IX | cytosol | 1.3.98.3, 1.3.99.22 | SYNPCC7942_RS12105 | - Closed in the default model.
Protoporphyrinogen oxidase (aerobic) | 3 O2 + Protoporphyrinogen IX → 3 Hydrogen peroxide + Protoporphyrin | cytosol | - | SYNPCC7942_RS04385 | -
Coproporphyrinogen oxidase (O2 required) | Coproporphyrinogen III + 2 H+ + O2 → 2 CO2 + 2 H2O + Protoporphyrinogen IX | cytosol | 1.3.3.3 | SYNPCC7942_RS03450 | -
Glutamyl-tRNA reductase | L-Glutamyl-tRNA(Glu) + H+ + NADPH → L-Glutamate 1-semialdehyde + NADP+ + TRNA (Glu) | cytosol | 1.2.1.70 | SYNPCC7942_RS02560 | -
Glutamate-1-semialdehyde aminotransferase | L-Glutamate 1-semialdehyde ⇌ 5-Amino-4-oxopentanoate | cytosol | 5.4.3.8 | SYNPCC7942_RS03310 | -
Porphobilinogen synthase | 2 5-Amino-4-oxopentanoate → 2 H2O + H+ + Porphobilinogen | cytosol | 4.2.1.24 | SYNPCC7942_RS09105 | -
Hydroxymethylbilane synthase | H2O + 4 Porphobilinogen → Hydroxymethylbilane + 4 Ammonium | cytosol | 2.5.1.61, 4.3.1.8 | SYNPCC7942_RS04970 | -
Uroporphyrinogen-III synthase | Hydroxymethylbilane → H2O + Uroporphyrinogen III | cytosol | 4.2.1.75 | SYNPCC7942_RS01385 | -
Glutamyl-tRNA synthetase | ATP + L-Glutamate + TRNA (Glu) → AMP + L-Glutamyl-tRNA(Glu) + Diphosphate | cytosol | 6.1.1.17, 6.1.1.24 | SYNPCC7942_RS12160 | -

Genes: SYNPCC7942_RS09425, SYNPCC7942_RS12700, SYNPCC7942_RS06275, SYNPCC7942_RS13250, SYNPCC7942_RS05575, SYNPCC7942_RS02560, SYNPCC7942_RS09105, SYNPCC7942_RS04385, SYNPCC7942_RS07260, SYNPCC7942_RS07265, SYNPCC7942_RS09325, SYNPCC7942_RS12160, SYNPCC7942_RS09670, SYNPCC7942_RS06950, SYNPCC7942_RS13245, SYNPCC7942_RS02245, SYNPCC7942_RS12105, SYNPCC7942_RS04970, SYNPCC7942_RS00695, SYNPCC7942_RS01385, SYNPCC7942_RS03310, SYNPCC7942_RS10565, SYNPCC7942_RS02965, SYNPCC7942_RS10840, SYNPCC7942_RS11555, SYNPCC7942_RS03450, SYNPCC7942_RS12855, SYNPCC7942_RS11000, SYNPCC7942_RS05350

Subsystem: Porphyrin and chlorophyll metabolism